Organism: Homo sapiens

Complexes listed under this subunit:
ZNF198-PML complex: PML, [this subunit] [CORUM, Compleat; PMID 17027752]

Subunit: ZMYM2